Chorismate biosynthesis in Methylocella silvestris (strain DSM 15510 / CIP 108128 / LMG 27833 / NCIMB 13906 / BL2)

Class: Metabolic intermediate biosynthesis

Sub-pathway: chorismate from D-erythrose 4-phosphate and phosphoenolpyruvate
Step 4 of 7: Shikimate dehydrogenase (NADP(+)), gene aroE (Msil_2537), UniProt B8EM72, EC 1.1.1.25
  shikimate + NADP(+) = 3-dehydroshikimate + NADPH + H(+) [RHEA:17737]
  Evidence for the pathway: by sequence model
Step 7 of 7: Chorismate synthase, gene aroC (Msil_0846), UniProt B8ESC6, EC 4.2.3.5
  5-O-(1-carboxyvinyl)-3-phosphoshikimate = chorismate + phosphate [RHEA:21020]
  Cofactors: FMNH2
  Evidence for the pathway: by sequence model
